MNXR202105: reaction in the MetaNetX namespace

Reaction: [(1'E)-5'-(3',3'-dimethyloxiran-2'-yl)-3'-hydroxy-3'-methylpent-1'-en-1'-yl]-quinolinone B = yaequinolone D
Mass and charge balanced.

The same reaction in each source database:
- MetaCyc RXN-23352: (4E)-1-(3,3-dimethyloxiran-2-yl)-3-hydroxy-3-methylhex-4-en-6-yl-quinolinone B => yaequinolone D
- Rhea 74491: [(1'E)-5'-(3',3'-dimethyloxiran-2'-yl)-3'-hydroxy-3'-methylpent-1'-en-1'-yl]-quinolinone B = yaequinolone D
